# References for The Psalmotoxin-1 (PcTx1) Family (TC 8.B.10)

A, J.Y., G.J. Wang, J.G. Sun, Y.C. Gu, M.S. Wu, and J.H. Liu. (2006). Identification of phase I and phase II metabolites of Guanfu base A hydrochloride in human urine. Eur J Drug Metab Pharmacokinet 28: 265-272.
Adão, R., R. Seixas, P. Gomes, J.C. Pessoa, and M. Bastos. (2008). Membrane structure and interactions of a short Lycotoxin I analogue. J Pept Sci 14: 528-534.
Chagot, B., P. Escoubas, E. Villegas, C. Bernard, G. Ferrat, G. Corzo, M. Lazdunski, and H. Darbon. (2004). Solution structure of Phrixotoxin 1, a specific peptide inhibitor of Kv4 potassium channels from the venom of the theraphosid spider Phrixotrichus auratus. Protein. Sci. 13: 1197-1208.
Chagot, B., P. Escoubas, S. Diochot, C. Bernard, M. Lazdunski, and H. Darbon. (2005). Solution structure of APETx2, a specific peptide inhibitor of ASIC3 proton-gated channels. Protein. Sci. 14: 2003-2010.
Diochot, S., M. Salinas, A. Baron, P. Escoubas, and M. Lazdunski. (2007). Peptides inhibitors of acid-sensing ion channels. Toxicon 49: 271-284.
Escoubas, P., C. Bernard, G. Lambeau, M. Lazdunski, and H. Darbon. (2003). Recombinant production and solution structure of PcTx1, the specific peptide inhibitor of ASIC1a proton-gated cation channels. Protein. Sci. 12: 1332-1343.
Hughes, S.R., P.F. Dowd, R.E. Hector, T. Panavas, D.E. Sterner, N. Qureshi, K.M. Bischoff, S.S. Bang, J.A. Mertens, E.T. Johnson, X.L. Li, J.S. Jackson, R.J. Caughey, S.B. Riedmuller, S. Bartolett, S. Liu, J.O. Rich, P.J. Farrelly, T.R. Butt, J. Labaer, and M.A. Cotta. (2008). Lycotoxin-1 insecticidal peptide optimized by amino acid scanning mutagenesis and expressed as a coproduct in an ethanologenic Saccharomyces cerevisiae strain. J Pept Sci 14: 1039-1050.
Santos, D.M., R.M. Verly, D. Piló-Veloso, M. de Maria, M.A. de Carvalho, P.S. Cisalpino, B.M. Soares, C.G. Diniz, L.M. Farias, D.F. Moreira, F. Frézard, M.P. Bemquerer, A.M. Pimenta, and M.E. de Lima. (2010). LyeTx I, a potent antimicrobial peptide from the venom of the spider Lycosa erythrognatha. Amino Acids 39: 135-144.
Yu, H., L. Yang, L. Liu, X. Zhao, and X. Huang. (2017). Molecular dynamics simulations investigate the Mechanism of Psalmotoxin 1 regulating gating process of an Acid-sensing ion channel 1a at pH 5.5. J Biomol Struct Dyn 1-21. [Epub: Ahead of Print]